rhto: Pyrimidine metabolism
Organism: Rhodotorula toruloides
75 reactions and 32 genes.

- ATP [cytoplasm] + H2O [cytoplasm] => ADP [cytoplasm] + H+ [extracellular] + phosphate [cytoplasm]. ATPase, cytosolic (EC 3.6.1.5, 3.6.3.6), encoded by RHTO_00390. Included by getModelFromHomology
- 2 ATP + bicarbonate + H2O + L-glutamine => 2 ADP + carbamoyl phosphate + 2 H+ + L-glutamate + phosphate in the cytoplasm. carbamoyl-phosphate synthase (glutamine-hydrolysing) (EC 2.1.3.2, 6.3.5.5), encoded by RHTO_04703 or RHTO_05549 or RHTO_06321. Included by getModelFromHomology
- carbamoyl phosphate + L-aspartate => H+ + N-carbamoyl-L-aspartate + phosphate in the cytoplasm. aspartate carbamoyltransferase (EC 2.1.3.2, 6.3.5.5), encoded by RHTO_04703 or RHTO_05549 or RHTO_06321. Included by getModelFromHomology
- (S)-dihydroorotate + H2O <=> H+ + N-carbamoyl-L-aspartate in the cytoplasm. dihydroorotase (EC 3.5.2.3), encoded by RHTO_04690. Included by getModelFromHomology
- cytidine + GTP => CMP + GDP + H+ in the cytoplasm. cytidine kinase (GTP) (EC 2.7.1.48), encoded by RHTO_01996. Included by getModelFromHomology
- cytosine + H+ + H2O => ammonium + uracil in the cytoplasm. cytosine deaminase (EC 3.5.4.1), encoded by RHTO_07998. Included by getModelFromHomology
- PRPP + uracil => diphosphate + UMP in the cytoplasm. uracil phosphoribosyltransferase (EC 2.4.2.9), encoded by RHTO_01067 or RHTO_01996. Included by getModelFromHomology
- ATP + UMP => ADP + UDP in the cytoplasm. UMP kinase (EC 2.7.4.14), encoded by RHTO_06216. Included by getModelFromHomology
- uridine + UTP <=> H+ + UDP + UMP in the cytoplasm. UTP:uridine 5'-phosphotransferase (EC 2.7.1.48), encoded by RHTO_01067 or RHTO_01996. Included by getModelFromHomology
- ITP + uridine <=> H+ + IDP + UMP in the cytoplasm. ITP:uridine 5'-phosphotransferase (EC 2.7.1.48), encoded by RHTO_01067 or RHTO_01996. Included by getModelFromHomology
- H2O + IDP => H+ + IMP + phosphate in the cytoplasm. nucleoside diphosphatase (EC 3.6.1.5), encoded by RHTO_00390. Included by getModelFromHomology
- ATP + IDP => ADP + ITP in the cytoplasm. nucleoside diphosphate kinase (EC 2.7.4.6), encoded by RHTO_03292. Included by getModelFromHomology
- H2O + ITP => H+ + IDP + phosphate in the cytoplasm. nucleoside triphosphatase (EC 3.6.1.5), encoded by RHTO_00390. Included by getModelFromHomology
- cytidine + ITP <=> CMP + H+ + IDP in the cytoplasm. ITP:cytidine 5'-phosphotransferase (EC 2.7.1.48), encoded by RHTO_01067 or RHTO_01996. Included by getModelFromHomology
- dATP + uridine <=> dADP + H+ + UMP in the cytoplasm. dATP:uridine 5'-phosphotransferase (EC 2.7.1.48), encoded by RHTO_01067 or RHTO_01996. Included by getModelFromHomology
- ATP + dADP => ADP + dATP in the cytoplasm. nucleoside diphosphate kinase (EC 2.7.4.6), encoded by RHTO_03292. Included by getModelFromHomology
- cytidine + dATP <=> CMP + dADP + H+ in the cytoplasm. dATP:cytidine 5'-phosphotransferase (EC 2.7.1.48), encoded by RHTO_01067 or RHTO_01996. Included by getModelFromHomology
- dGTP + uridine <=> dGDP + H+ + UMP in the cytoplasm. dGTP:uridine 5'-phosphotransferase (EC 2.7.1.48), encoded by RHTO_01067 or RHTO_01996. Included by getModelFromHomology
- ATP + dGDP => ADP + dGTP in the cytoplasm. nucleoside diphosphate kinase (EC 2.7.4.6), encoded by RHTO_03292. Included by getModelFromHomology
- cytidine + dGTP <=> CMP + dGDP + H+ in the cytoplasm. dGTP:cytidine 5'-phosphotransferase (EC 2.7.1.48), encoded by RHTO_01067 or RHTO_01996. Included by getModelFromHomology
- dTTP + uridine <=> dTDP + H+ + UMP in the cytoplasm. dTTP:uridine 5'-phosphotransferase (EC 2.7.1.48), encoded by RHTO_01067 or RHTO_01996. Included by getModelFromHomology
- ATP + dTDP => ADP + dTTP in the cytoplasm. nucleoside diphosphate kinase (EC 2.7.4.6), encoded by RHTO_03292. Included by getModelFromHomology
- cytidine + dTTP <=> CMP + dTDP + H+ in the cytoplasm. dTTP:cytidine 5'-phosphotransferase (EC 2.7.1.48), encoded by RHTO_01067 or RHTO_01996. Included by getModelFromHomology
- dTDP + H2O => dTMP + H+ + phosphate in the cytoplasm. dTDP phosphohydrolase (EC 3.6.1.5), encoded by RHTO_00390. Included by getModelFromHomology
- ATP + dTMP => ADP + dTDP in the cytoplasm. dTMP kinase (EC 2.7.4.9), encoded by RHTO_02875. Included by getModelFromHomology
- dTTP + H2O => dTDP + H+ + phosphate in the cytoplasm. dTTP nucleotidohydrolase (EC 3.6.1.5), encoded by RHTO_00390. Included by getModelFromHomology
- dCTP + uridine <=> dCDP + H+ + UMP in the cytoplasm. dCTP:uridine 5'-phosphotransferase (EC 2.7.1.48), encoded by RHTO_01067 or RHTO_01996. Included by getModelFromHomology
- ATP + dCDP => ADP + dCTP in the cytoplasm. nucleoside diphosphate kinase (EC 2.7.4.6), encoded by RHTO_03292. Included by getModelFromHomology
- dCTP + H+ + H2O => ammonium + dUTP in the cytoplasm. dCTP deaminase (EC 3.5.4.12), encoded by RHTO_00239. Included by getModelFromHomology
- dUTP + H2O => diphosphate + dUMP + H+ in the cytoplasm. dUTP diphosphatase (EC 3.6.1.23), encoded by RHTO_05908 or RHTO_07202. Included by getModelFromHomology
- dCMP + H+ + H2O <=> ammonium + dUMP in the cytoplasm. dCMP deaminase (EC 3.5.4.12), encoded by RHTO_00239. Included by getModelFromHomology
- 5,10-methylenetetrahydrofolate + dUMP => dihydrofolic acid + dTMP in the cytoplasm. thymidylate synthase (EC 2.1.1.45), encoded by RHTO_07482 or RHTO_07483. Included by getModelFromHomology
- ATP + dUMP => ADP + dUDP in the cytoplasm. uridylate kinase (dUMP) (EC 2.7.4.14), encoded by RHTO_06216. Included by getModelFromHomology
- ATP + dUDP <=> ADP + dUTP in the cytoplasm. nucleoside diphosphate kinase (EC 2.7.4.6), encoded by RHTO_03292. Included by getModelFromHomology
- dUTP + uridine <=> dUDP + H+ + UMP in the cytoplasm. dUTP:uridine 5'-phosphotransferase (EC 2.7.1.48), encoded by RHTO_01067 or RHTO_01996. Included by getModelFromHomology
- cytidine + dUTP <=> CMP + dUDP + H+ in the cytoplasm. dUTP:cytidine 5'-phosphotransferase (EC 2.7.1.48), encoded by RHTO_01067 or RHTO_01996. Included by getModelFromHomology
- cytidine + dCTP <=> CMP + dCDP + H+ in the cytoplasm. dCTP:cytidine 5'-phosphotransferase (EC 2.7.1.48), encoded by RHTO_01067 or RHTO_01996. Included by getModelFromHomology
- (S)-dihydroorotate + fumarate => orotate + succinate in the cytoplasm. dihydoorotic acid dehydrogenase (EC 1.3.98.1), encoded by RHTO_05197. Identified from homology to Yarrowia lipolytica
- diphosphate + orotidine 5'-(dihydrogen phosphate) <=> orotate + PRPP in the cytoplasm. orotate phosphoribosyltransferase (EC 2.4.2.10), encoded by RHTO_03695. Included by getModelFromHomology
- L-allothreonine + NADP(+) <=> H+ + L-2-amino-3-oxobutanoate + NADPH in the cytoplasm. L-allo-threonine dehydrogenase (EC 1.1.1.381), encoded by RHTO_03444 or RHTO_06919. Included by getModelFromHomology
- L-serine + NADP(+) => H+ + L-alpha-formylglycine + NADPH in the cytoplasm. L-serine dehydrogenase (EC 1.1.1.381), encoded by RHTO_03444 or RHTO_06919. Included by getModelFromHomology
- ADP + H2O => AMP + H+ + phosphate in the cytoplasm. nucleoside diphosphatase (EC 3.6.1.5), encoded by RHTO_00390. Included by getModelFromHomology
- GDP + H2O => GMP + H+ + phosphate in the cytoplasm. nucleoside diphosphatase (EC 3.6.1.5), encoded by RHTO_00390. Included by getModelFromHomology
- H2O + UDP => H+ + phosphate + UMP in the cytoplasm. nucleoside diphosphatase (EC 3.6.1.5), encoded by RHTO_00390. Included by getModelFromHomology
- ATP + GDP => ADP + GTP in the cytoplasm. nucleoside diphosphate kinase (EC 2.7.4.6), encoded by RHTO_03292. Included by getModelFromHomology
- ATP + dIDP <=> ADP + dITP in the cytoplasm. nucleoside diphosphate kinase (EC 2.7.4.6), encoded by RHTO_03292. Included by getModelFromHomology
- GTP + H2O => GDP + H+ + phosphate in the cytoplasm. nucleoside triphosphatase (EC 3.6.1.5), encoded by RHTO_00390 or RHTO_00975 or RHTO_01584 or RHTO_02880 or RHTO_05705. Included by getModelFromHomology
- ATP + UDP => ADP + UTP in the cytoplasm. nucleoside-diphosphate kinase (ATP:UDP) (EC 2.7.4.6), encoded by RHTO_03292. Included by getModelFromHomology
- ATP + H2O + L-glutamine + UTP => ADP + CTP + 2 H+ + L-glutamate + phosphate in the cytoplasm. CTP synthase (glutamine) (EC 6.3.4.2), encoded by RHTO_01947. Included by getModelFromHomology
- CTP + H2O => CDP + H+ + phosphate in the cytoplasm. nucleoside triphosphatase (EC 3.6.1.5), encoded by RHTO_00390. Included by getModelFromHomology
- CDP + H2O => CMP + H+ + phosphate in the cytoplasm. nucleoside diphosphatase (EC 3.6.1.5), encoded by RHTO_00390. Included by getModelFromHomology
- ATP + CDP => ADP + CTP in the cytoplasm. nucleoside diphosphate kinase (EC 2.7.4.6), encoded by RHTO_03292. Included by getModelFromHomology
- CDP + TRX1 => dCDP + H2O + TRX1 disulphide in the cytoplasm. ribonucleotide reductase (EC 1.17.4.1), encoded by RHTO_01070 or RHTO_04356 or RHTO_06445. Included by getModelFromHomology
- ammonium + ATP + UTP => ADP + CTP + 2 H+ + phosphate in the cytoplasm. CTP synthase (NH3) (EC 6.3.4.2), encoded by RHTO_01947. Included by getModelFromHomology
- H2O + UTP => H+ + phosphate + UDP in the cytoplasm. nucleoside triphosphatase (EC 3.6.1.5), encoded by RHTO_00390. Included by getModelFromHomology
- cytidine + UTP <=> CMP + H+ + UDP in the cytoplasm. UTP:cytidine 5'-phosphotransferase (EC 2.7.1.48), encoded by RHTO_01067 or RHTO_01996. Included by getModelFromHomology
- H2O + UTP => diphosphate + H+ + UMP in the cytoplasm. Uridine triphosphate pyrophosphohydrolase (EC 3.6.1.19), encoded by RHTO_07202. Included by getModelFromHomology
- H+ + orotidine 5'-(dihydrogen phosphate) => CO2 + UMP in the cytoplasm. orotidine-5'-phosphate decarboxylase (EC 4.1.1.23), encoded by RHTO_02309. Included by getModelFromHomology
- nicotinamide ribose + phosphate => alpha-D-ribose 1-phosphate(2-) + H+ + nicotinamide in the cytoplasm. purine-nucleoside phosphorylase (EC 2.4.2.1, 2.4.2.28, 3.2.2.3), encoded by RHTO_04784 and RHTO_05934 and RHTO_05997. Identified from homology to Yarrowia lipolytica
- guanosine + phosphate <=> alpha-D-ribose 1-phosphate(2-) + guanine in the cytoplasm. guanosine phosphorylase (EC 2.4.2.1), encoded by RHTO_05997. Included by getModelFromHomology
- inosine + phosphate <=> alpha-D-ribose 1-phosphate(2-) + hypoxanthine in the cytoplasm. inosine phosphorylase (EC 2.4.2.1), encoded by RHTO_05997. Included by getModelFromHomology
- guanosine + phosphate <=> alpha-D-ribose 1-phosphate(2-) + guanine in the mitochondrion. guanosine phosphorylase (EC 2.4.2.1), encoded by RHTO_05997. Included by getModelFromHomology
- ADP + TRX1 => dADP + H2O + TRX1 disulphide in the cytoplasm. ribonucleotide reductase (EC 1.17.4.1), encoded by RHTO_01070 or RHTO_04356 or RHTO_06445. Included by getModelFromHomology
- ADP + TRX1 => dADP + H2O + TRX1 disulphide in the nucleus. ribonucleotide reductase (EC 1.17.4.1), encoded by RHTO_01070 or RHTO_04356 or RHTO_06445. Included by getModelFromHomology
- CDP + TRX1 => dCDP + H2O + TRX1 disulphide in the nucleus. ribonucleotide reductase (EC 1.17.4.1), encoded by RHTO_01070 or RHTO_04356 or RHTO_06445. Included by getModelFromHomology
- GDP + TRX1 => dGDP + H2O + TRX1 disulphide in the cytoplasm. ribonucleotide reductase (EC 1.17.4.1), encoded by RHTO_01070 or RHTO_04356 or RHTO_06445. Included by getModelFromHomology
- GDP + TRX1 => dGDP + H2O + TRX1 disulphide in the nucleus. ribonucleotide reductase (EC 1.17.4.1), encoded by RHTO_01070 or RHTO_04356 or RHTO_06445. Included by getModelFromHomology
- ATP + UMP => ADP + UDP in the nucleus. UMP kinase (EC 2.7.4.14), encoded by RHTO_06216. Included by getModelFromHomology
- ATP + uridine => ADP + H+ + UMP in the cytoplasm. uridine kinase (ATP:uridine) (EC 2.7.1.48), encoded by RHTO_01996. Included by getModelFromHomology
- GTP + uridine => GDP + H+ + UMP in the cytoplasm. uridine kinase (GTP:uridine) (EC 2.7.1.48), encoded by RHTO_01996. Included by getModelFromHomology
- ATP + dUMP => ADP + dUDP in the nucleus. uridylate kinase (dUMP) (EC 2.7.4.14), encoded by RHTO_06216. Included by getModelFromHomology
- H2O + uridine => D-ribose + uracil in the cytoplasm. uridine hydrolase (EC 3.2.2.3), encoded by RHTO_04784. Identified from homology to Yarrowia lipolytica
- UDP + TRX1 => TRX1-disulphide + dUDP + H2O in the cytoplasm. ribonucleotide reductase (EC 1.17.4.1), encoded by RHTO_06445. Included by getModelFromHomology
- UDP [nucleus] + TRX1 [nucleus] => TRX1-disulphide [nucleus] + dUDP [nucleus] + H2O [cytoplasm]. ribonucleotide reductase (EC 1.17.4.1), encoded by RHTO_06445. Included by getModelFromHomology
- ATP + cytidine <=> ADP + CMP + H+ in the cytoplasm. ATP:cytidine 5'-phosphotransferase (EC 2.7.1.48), encoded by RHTO_01067 or RHTO_01996. Included by getModelFromHomology

Genes: RHTO_04703, RHTO_05549, RHTO_06321, RHTO_00390, RHTO_01947, RHTO_01996, RHTO_07998, RHTO_00239, RHTO_04690, RHTO_02875, RHTO_05908, RHTO_07202, RHTO_05197, RHTO_03444, RHTO_06919, RHTO_03292, RHTO_00975, RHTO_01584, RHTO_02880, RHTO_05705, RHTO_03695, RHTO_02309, RHTO_04784, RHTO_05934, RHTO_05997, RHTO_01070, RHTO_04356, RHTO_06445, RHTO_07482, RHTO_07483, RHTO_06216, RHTO_01067